Pre-harvest sprouting mutants in rice localized in carotenoid and abscisic acid biosynthetic pathway
Abscisic acid and the pre-harvest sprouting in cereals. Jun Fang, et al. Plant Signal Behav. 2008 Dec;3(12):1046-1048. PMC2634458, F1

Pre-harvest sprouting mutants in rice localized in carotenoid and abscisic acid biosynthetic pathway. (I) Carotenoid precursor synthesis in the early steps of ABA biosynthesis. (II) Specific ABA biosynthetic pathway. (III) Molybdenum cofactor biosynthesis, molybdenum cofactor is a factor for active AAO3. GGPP, Geranylgeranyl pyrophosphate; PSY, phytoene synthase; PDS, phytoene desaturase; ZDS, χ-carotene desaturase; β-LCY, lycopene β-cyclase; ZEP, zeaxanthin epoxidase; NCED, 9-cis-epoxycarotenoid dioxygenase; SDR, short-chain dehydrogenase/reductase; AAO3, Abscisic aldehyde oxidase 3; IAO, Indole-3-acetaldehyde oxidase; NR, Nitrate reductase; Cnx1, cofactor for nitrate reductase and xanthine dehydrogenase 1.

Text mining of the figure suggests these Homo sapiens genes: CAVIN2, GLI3
